MNXR135282: 20alpha,22beta-Dihydroxycholesterol,ferredoxin:oxygen oxidoreductase

Reaction: (20R,22R)-20,22-dihydroxycholesterol + O2 = pregnenolone + 4-methylpentanal
Not balanced or not checked.
Compounds:
- (20R,22R)-20,22-dihydroxycholesterol (MNXM1200; chebi:1294), C27H46O3, charge 0, SMILES CC(C)CC[C@@H](O)[C@](C)(O)[C@H]1CC[C@H]2[C@@H]3CC=C4C[C@@H](O)CC[C@]4(C)[C@H]3CC[C@]12C
- O2 (MNXM735438; chebi:15379), O2, charge 0, SMILES O=O
- pregnenolone (MNXM735193; chebi:16581), C21H32O2, charge 0, SMILES CC(=O)[C@H]1CC[C@H]2[C@@H]3CC=C4C[C@@H](O)CC[C@]4(C)[C@H]3CC[C@]12C
- 4-methylpentanal (MNXM992; chebi:17998), C6H12O, charge 0, SMILES CC(C)CCC=O
EC numbers: 1.14.15.6 (cholesterol monooxygenase (side-chain-cleaving))

The same reaction in each source database:
- ModelSEED rxn06536 (20alpha,22beta-Dihydroxycholesterol,ferredoxin:oxygen oxidoreductase; (side-chain-cleaving)): O2 + 20alpha,22beta-Dihydroxycholesterol = Pregnenolone + Isohexanal
